Ozone (part 27 of 32)
Mus musculus, Comparative Toxicogenomics Database, MeSH D010126

- [Air Pollutants results in increased abundance of Ozone] which results in decreased expression of SMOK2A mRNA (PMID 27106289)
- [Air Pollutants results in increased abundance of Ozone] which results in decreased expression of SMYD1 mRNA (PMID 34911549)
- [Air Pollutants results in increased abundance of [Ozone co-treated with Soot]] which results in increased expression of SMYD4 mRNA (PMID 34911549)
- [Air Pollutants results in increased abundance of [Ozone co-treated with Soot]] which results in increased expression of SNAI1 mRNA (PMID 34911549)
- [Air Pollutants results in increased abundance of [Ozone co-treated with Soot]] which results in decreased expression of SNAI2 mRNA (PMID 34911549)
- [Air Pollutants results in increased abundance of Ozone] which results in decreased expression of SNAI2 mRNA (PMID 34911549)
- [Air Pollutants results in increased abundance of [Ozone co-treated with Soot]] which results in decreased expression of SNCA mRNA (PMID 34911549)
- [Air Pollutants results in increased abundance of Ozone] which results in decreased expression of SNCA mRNA (PMID 34911549)
- [Air Pollutants results in increased abundance of Ozone] which results in decreased expression of SNCAIP mRNA (PMID 27106289)
- [Air Pollutants results in increased abundance of [Ozone co-treated with Soot]] which results in decreased expression of SNED1 mRNA (PMID 34911549)
- [Air Pollutants results in increased abundance of Ozone] which results in decreased expression of SNHG11 mRNA (PMID 27106289, 34911549)
- [Air Pollutants results in increased abundance of [Ozone co-treated with Soot]] which results in decreased expression of SNRK mRNA (PMID 34911549)
- [Air Pollutants results in increased abundance of Ozone] which results in decreased expression of SNRK mRNA (PMID 34911549)
- [Air Pollutants results in increased abundance of [Ozone co-treated with Soot]] which results in increased expression of SNRNP25 mRNA (PMID 34911549)
- [Air Pollutants results in increased abundance of [Ozone co-treated with Soot]] which results in increased expression of SNRNP35 mRNA (PMID 34911549)
- [Air Pollutants results in increased abundance of Ozone] which results in increased expression of SNRNP35 mRNA (PMID 34911549)
- [Air Pollutants results in increased abundance of [Ozone co-treated with Soot]] which results in increased expression of SNRPC mRNA (PMID 34911549)
- [Air Pollutants results in increased abundance of [Ozone co-treated with Soot]] which results in increased expression of SNRPD1 mRNA (PMID 34911549)
- [Air Pollutants results in increased abundance of [Ozone co-treated with Soot]] which results in increased expression of SNRPD2 mRNA (PMID 34911549)
- [Air Pollutants results in increased abundance of [Ozone co-treated with Soot]] which results in increased expression of SNRPE mRNA (PMID 34911549)
- [Air Pollutants results in increased abundance of [Ozone co-treated with Soot]] which results in increased expression of SNRPF mRNA (PMID 34911549)
- [Air Pollutants results in increased abundance of [Ozone co-treated with Soot]] which results in increased expression of SNRPG mRNA (PMID 34911549)
- [Air Pollutants results in increased abundance of Ozone] which results in increased expression of SNX18 mRNA (PMID 34911549)
- [Air Pollutants results in increased abundance of [Ozone co-treated with Soot]] which results in decreased expression of SNX20 mRNA (PMID 34911549)
- [Air Pollutants results in increased abundance of Ozone] which results in decreased expression of SNX20 mRNA (PMID 34911549)
- [Air Pollutants results in increased abundance of [Ozone co-treated with Soot]] which results in decreased expression of SNX21 mRNA (PMID 34911549)
- [Air Pollutants results in increased abundance of Ozone] which results in decreased expression of SNX21 mRNA (PMID 34911549)
- [Air Pollutants results in increased abundance of Ozone] which results in increased expression of SNX29 mRNA (PMID 27106289)
- [Air Pollutants results in increased abundance of Ozone] which results in increased expression of SNX4 mRNA (PMID 34911549)
- [Air Pollutants results in increased abundance of [Ozone co-treated with Soot]] which results in increased expression of SNX7 mRNA (PMID 34911549)
- [Air Pollutants results in increased abundance of Ozone] which results in increased expression of SNX7 mRNA (PMID 34911549)
- [Air Pollutants results in increased abundance of Ozone] which results in increased expression of SOAT1 mRNA (PMID 34911549)
- [Acetaminophen co-treated with Ozone] results in increased expression of SOCS3 mRNA (PMID 20123758)
- [Air Pollutants results in increased abundance of [Ozone co-treated with Soot]] which results in increased expression of SOCS3 mRNA (PMID 34911549)
- [Ovalbumin co-treated with Ozone] results in decreased expression of SOCS3 protein (PMID 34760922)
- TTPA protein affects the reaction [Ozone results in increased expression of SOCS3 mRNA] (PMID 19555225)
- SOD1 protein inhibits the reaction [Ozone results in increased expression of TNF protein] (PMID 12855403)
- SOD1 protein results in decreased susceptibility to Ozone (PMID 12855403)
- [Air Pollutants results in increased abundance of [Ozone co-treated with Soot]] which results in decreased expression of SOD3 mRNA (PMID 34911549)
- [Air Pollutants results in increased abundance of Ozone] which results in decreased expression of SORBS1 mRNA (PMID 27106289)
- [Air Pollutants results in increased abundance of [Ozone co-treated with Soot]] which results in increased expression of SORCS2 mRNA (PMID 34911549)
- [Air Pollutants results in increased abundance of Ozone] which results in increased expression of SORCS2 mRNA (PMID 34911549)
- [Air Pollutants results in increased abundance of Ozone] which results in increased expression of SORL1 mRNA (PMID 34911549)
- [Air Pollutants results in increased abundance of [Ozone co-treated with Soot]] which results in decreased expression of SORT1 mRNA (PMID 34911549)
- [Air Pollutants results in increased abundance of [Ozone co-treated with Soot]] which results in decreased expression of SOX11 mRNA (PMID 34911549)
- [Air Pollutants results in increased abundance of Ozone] which results in decreased expression of SOX11 mRNA (PMID 27106289, 34911549)
- [Air Pollutants results in increased abundance of [Ozone co-treated with Soot]] which results in decreased expression of SOX13 mRNA (PMID 34911549)
- [Air Pollutants results in increased abundance of [Ozone co-treated with Soot]] which results in decreased expression of SOX17 mRNA (PMID 34911549)
- [Air Pollutants results in increased abundance of [Ozone co-treated with Soot]] which results in decreased expression of SOX18 mRNA (PMID 34911549)
- [Air Pollutants results in increased abundance of Ozone] which results in decreased expression of SOX18 mRNA (PMID 34911549)
- [Air Pollutants results in increased abundance of [Ozone co-treated with Soot]] which results in increased expression of SOX2 mRNA (PMID 34911549)
- [Air Pollutants results in increased abundance of [Ozone co-treated with Soot]] which results in increased expression of SOX4 mRNA (PMID 34911549)
- [Air Pollutants results in increased abundance of Ozone] which results in decreased expression of SOX4 mRNA (PMID 34911549)
- [Air Pollutants results in increased abundance of Ozone] which results in decreased expression of SOX5 mRNA (PMID 34911549)
- [Air Pollutants results in increased abundance of [Ozone co-treated with Soot]] which results in increased expression of SOX6 mRNA (PMID 34911549)
- [Air Pollutants results in increased abundance of Ozone] which results in increased expression of SOX6 mRNA (PMID 34911549)
- [Air Pollutants results in increased abundance of [Ozone co-treated with Soot]] which results in decreased expression of SOX7 mRNA (PMID 34911549)
- [Air Pollutants results in increased abundance of [Ozone co-treated with Soot]] which results in increased expression of SOX9 mRNA (PMID 34911549)
- [Air Pollutants results in increased abundance of [Ozone co-treated with Soot]] which results in decreased expression of SP100 mRNA (PMID 34911549)
- [Air Pollutants results in increased abundance of [Ozone co-treated with Soot]] which results in decreased expression of SP110 mRNA (PMID 34911549)
- [Air Pollutants results in increased abundance of Ozone] which results in decreased expression of SP110 mRNA (PMID 34911549)
- [Air Pollutants results in increased abundance of [Ozone co-treated with Soot]] which results in decreased expression of SP140 mRNA (PMID 34911549)
- [Air Pollutants results in increased abundance of [Ozone co-treated with Soot]] which results in decreased expression of SP4 mRNA (PMID 34911549)
- [Air Pollutants results in increased abundance of Ozone] which results in decreased expression of SP7 mRNA (PMID 27106289)
- [Air Pollutants results in increased abundance of [Ozone co-treated with Soot]] which results in increased expression of SPA17 mRNA (PMID 34911549)
- [Air Pollutants results in increased abundance of Ozone] which results in decreased expression of SPAG11A mRNA (PMID 27106289)
- [Air Pollutants results in increased abundance of [Ozone co-treated with Soot]] which results in decreased expression of SPAG11B mRNA (PMID 34911549)
- [Air Pollutants results in increased abundance of Ozone] which results in decreased expression of SPAG11B mRNA (PMID 34911549)
- [Air Pollutants results in increased abundance of [Ozone co-treated with Soot]] which results in increased expression of SPAG5 mRNA (PMID 34911549)
- [Air Pollutants results in increased abundance of Ozone] which results in increased expression of SPAG5 mRNA (PMID 24381131, 34911549)
- TTPA protein affects the reaction [Ozone results in increased expression of SPAG5 mRNA] (PMID 19555225)
- [Air Pollutants results in increased abundance of [Ozone co-treated with Soot]] which results in increased expression of SPAG8 mRNA (PMID 34911549)
- [Air Pollutants results in increased abundance of Ozone] which results in decreased expression of SPAG9 mRNA (PMID 27106289)
- [Air Pollutants results in increased abundance of [Ozone co-treated with Soot]] which results in decreased expression of SPART mRNA (PMID 34911549)
- [Air Pollutants results in increased abundance of [Ozone co-treated with Soot]] which results in increased expression of SPATA24 mRNA (PMID 34911549)
- [Air Pollutants results in increased abundance of Ozone] which results in increased expression of SPATA24 mRNA (PMID 34911549)
- [Air Pollutants results in increased abundance of [Ozone co-treated with Soot]] which results in increased expression of SPATA7 mRNA (PMID 34911549)
- [Air Pollutants results in increased abundance of [Ozone co-treated with Soot]] which results in increased expression of SPC24 mRNA (PMID 34911549)
- [Air Pollutants results in increased abundance of Ozone] which results in increased expression of SPC24 mRNA (PMID 27106289, 34911549)
- [Air Pollutants results in increased abundance of [Ozone co-treated with Soot]] which results in increased expression of SPC25 mRNA (PMID 34911549)
- [Air Pollutants results in increased abundance of Ozone] which results in increased expression of SPC25 mRNA (PMID 27106289, 34911549)
- TTPA protein affects the reaction [Ozone results in increased expression of SPC25 mRNA] (PMID 19555225)
- [Air Pollutants results in increased abundance of [Ozone co-treated with Soot]] which results in decreased expression of SPCS2 mRNA (PMID 34911549)
- [Air Pollutants results in increased abundance of [Ozone co-treated with Soot]] which results in increased expression of SPDL1 mRNA (PMID 34911549)
- [Air Pollutants results in increased abundance of Ozone] which results in increased expression of SPDL1 mRNA (PMID 34911549)
- [Air Pollutants results in increased abundance of [Ozone co-treated with Soot]] which results in decreased expression of SPECC1L mRNA (PMID 34911549)
- [Air Pollutants results in increased abundance of [Ozone co-treated with Soot]] which results in increased expression of SPEER4C1 mRNA (PMID 34911549)
- [Air Pollutants results in increased abundance of Ozone] which results in increased expression of SPEER4C1 mRNA (PMID 34911549)
- [Air Pollutants results in increased abundance of [Ozone co-treated with Soot]] which results in increased expression of SPEF1L mRNA (PMID 34911549)
- [Air Pollutants results in increased abundance of [Ozone co-treated with Soot]] which affects the expression of SPHK1 mRNA (PMID 34911549)
- [Air Pollutants results in increased abundance of Ozone] which affects the expression of SPHK1 mRNA (PMID 34911549)
- [Air Pollutants results in increased abundance of [Ozone co-treated with Soot]] which results in decreased expression of SPIB mRNA (PMID 34911549)
- [Air Pollutants results in increased abundance of Ozone] which results in decreased expression of SPIB mRNA (PMID 34911549)
- [Air Pollutants results in increased abundance of [Ozone co-treated with Soot]] which results in increased expression of SPINT1 mRNA (PMID 34911549)
- [Air Pollutants results in increased abundance of Ozone] which results in increased expression of SPIRE1 mRNA (PMID 27106289)
- [Air Pollutants results in increased abundance of Ozone] which results in decreased expression of SPMIP8 mRNA (PMID 34911549)
- [Air Pollutants results in increased abundance of [Ozone co-treated with Soot]] which results in decreased expression of SPN mRNA (PMID 34911549)
- [Air Pollutants results in increased abundance of Ozone] which results in decreased expression of SPN mRNA (PMID 34911549)
- [Air Pollutants results in increased abundance of [Ozone co-treated with Soot]] which results in decreased expression of SPON1 mRNA (PMID 34911549)
- [Air Pollutants results in increased abundance of [Ozone co-treated with Soot]] which results in increased expression of SPOUT1 mRNA (PMID 34911549)
- 3-(4-t-butylphenyl)-N-(2,3-dihydrobenzo(b)(1,4)dioxin-6-yl)acrylamide inhibits the reaction [Ozone results in increased expression of SPP1 mRNA] (PMID 35928613)
- [Air Pollutants results in increased abundance of [Ozone co-treated with Soot]] which results in increased expression of SPP1 mRNA (PMID 34911549)
- [Air Pollutants results in increased abundance of Ozone] which results in increased expression of SPP1 mRNA (PMID 27106289, 34911549)
- TTPA protein affects the reaction [Ozone results in increased expression of SPP1 mRNA] (PMID 19555225)
- [Air Pollutants results in increased abundance of [Ozone co-treated with Soot]] which results in decreased expression of SPPL3 mRNA (PMID 34911549)
- [Air Pollutants results in increased abundance of [Ozone co-treated with Soot]] which results in decreased expression of SPRED2 mRNA (PMID 34911549)
- [Air Pollutants results in increased abundance of [Ozone co-treated with Soot]] which results in increased expression of SPRR1A mRNA (PMID 34911549)
- [Air Pollutants results in increased abundance of Ozone] which results in increased expression of SPRR1A mRNA (PMID 27106289)
- pyrazolanthrone inhibits the reaction [Ozone results in increased expression of SPRR2A mRNA] (PMID 17460151)
- [Air Pollutants results in increased abundance of Ozone] which results in increased expression of SPRR2A1 mRNA (PMID 27106289)
- [Air Pollutants results in increased abundance of [Ozone co-treated with Soot]] which results in increased expression of SPRR2A2 mRNA (PMID 34911549)
- [Air Pollutants results in increased abundance of Ozone] which results in increased expression of SPRR2A2 mRNA (PMID 34911549)
- [Air Pollutants results in increased abundance of Ozone] which results in increased expression of SPRY4 mRNA (PMID 34911549)
- [Air Pollutants results in increased abundance of [Ozone co-treated with Soot]] which results in decreased expression of SPTA1 mRNA (PMID 34911549)
- [Air Pollutants results in increased abundance of Ozone] which results in decreased expression of SPTA1 mRNA (PMID 34911549)
- [Air Pollutants results in increased abundance of [Ozone co-treated with Soot]] which results in decreased expression of SPTBN1 mRNA (PMID 34911549)
- [Air Pollutants results in increased abundance of [Ozone co-treated with Soot]] which results in decreased expression of SPTBN5 mRNA (PMID 34911549)
- [Air Pollutants results in increased abundance of [Ozone co-treated with Soot]] which results in increased expression of SPTLC3 mRNA (PMID 34911549)
- [Air Pollutants results in increased abundance of [Ozone co-treated with Soot]] which results in increased expression of SQLE mRNA (PMID 34911549)
- 3-(4-t-butylphenyl)-N-(2,3-dihydrobenzo(b)(1,4)dioxin-6-yl)acrylamide inhibits the reaction [Ozone results in increased expression of SQSTM1 protein] (PMID 35928613)
- A 967079 inhibits the reaction [Ozone results in increased expression of SQSTM1 protein] (PMID 35928613)
- [Air Pollutants results in increased abundance of Ozone] which results in increased expression of SRBD1 mRNA (PMID 34911549)
- [Air Pollutants results in increased abundance of [Ozone co-treated with Soot]] which results in increased expression of SRD5A1 mRNA (PMID 34911549)
- [Air Pollutants results in increased abundance of [Ozone co-treated with Soot]] which results in increased expression of SREK1IP1 mRNA (PMID 34911549)
- [Air Pollutants results in increased abundance of [Ozone co-treated with Soot]] which results in increased expression of SRGAP3 mRNA (PMID 34911549)
- [Air Pollutants results in increased abundance of Ozone] which results in increased expression of SRGAP3 mRNA (PMID 34911549)
- [Air Pollutants results in increased abundance of Ozone] which results in decreased expression of SRI mRNA (PMID 24381131)
- [Air Pollutants results in increased abundance of [Ozone co-treated with Soot]] which results in increased expression of SRM mRNA (PMID 34911549)
- [Air Pollutants results in increased abundance of Ozone] which results in increased expression of SRM mRNA (PMID 27106289, 34911549)
- [Air Pollutants results in increased abundance of [Ozone co-treated with Soot]] which results in decreased expression of SRMS mRNA (PMID 34911549)
- [Air Pollutants results in increased abundance of Ozone] which results in decreased expression of SRPK3 mRNA (PMID 34911549)
- [Air Pollutants results in increased abundance of [Ozone co-treated with Soot]] which results in decreased expression of SRPX2 mRNA (PMID 34911549)
- [Air Pollutants results in increased abundance of Ozone] which results in increased expression of SRPX2 mRNA (PMID 34911549)
- [Air Pollutants results in increased abundance of [Ozone co-treated with Soot]] which results in decreased expression of SRRM2 mRNA (PMID 34911549)
- [Air Pollutants results in increased abundance of [Ozone co-treated with Soot]] which results in increased expression of SRXN1 mRNA (PMID 34911549)
- [Air Pollutants results in increased abundance of Ozone] which results in increased expression of SRXN1 mRNA (PMID 34911549)
- [Air Pollutants results in increased abundance of [Ozone co-treated with Soot]] which results in decreased expression of SSH2 mRNA (PMID 34911549)
- [Air Pollutants results in increased abundance of Ozone] which results in decreased expression of SSH2 mRNA (PMID 34911549)
- [Air Pollutants results in increased abundance of [Ozone co-treated with Soot]] which results in increased expression of SSR4 mRNA (PMID 34911549)
- [Air Pollutants results in increased abundance of [Ozone co-treated with Soot]] which results in increased expression of SSRP1 mRNA (PMID 34911549)
- [Air Pollutants results in increased abundance of Ozone] which results in decreased expression of SSTR1 mRNA (PMID 27106289)
- [Air Pollutants results in increased abundance of [Ozone co-treated with Soot]] which results in decreased expression of SSTR4 mRNA (PMID 34911549)
- [Air Pollutants results in increased abundance of Ozone] which results in decreased expression of SSTY1 mRNA (PMID 27106289)
- [Air Pollutants results in increased abundance of [Ozone co-treated with Soot]] which results in increased expression of SSX2IP mRNA (PMID 34911549)
- [Air Pollutants results in increased abundance of Ozone] which results in increased expression of SSX2IP mRNA (PMID 34911549)
- [Air Pollutants results in increased abundance of [Ozone co-treated with Soot]] which results in increased expression of ST14 mRNA (PMID 34911549)
- [Air Pollutants results in increased abundance of Ozone] which results in increased expression of ST14 mRNA (PMID 34911549)
- [Air Pollutants results in increased abundance of [Ozone co-treated with Soot]] which results in decreased expression of ST3GAL2 mRNA (PMID 34911549)
- [Air Pollutants results in increased abundance of [Ozone co-treated with Soot]] which results in decreased expression of ST3GAL6 mRNA (PMID 34911549)
- [Air Pollutants results in increased abundance of [Ozone co-treated with Soot]] which results in decreased expression of ST6GALNAC2 mRNA (PMID 34911549)
- [Air Pollutants results in increased abundance of Ozone] which results in decreased expression of ST6GALNAC3 mRNA (PMID 27106289)
- [Air Pollutants results in increased abundance of [Ozone co-treated with Soot]] which results in decreased expression of ST8SIA1 mRNA (PMID 34911549)
- [Air Pollutants results in increased abundance of Ozone] which results in decreased expression of ST8SIA1 mRNA (PMID 34911549)
- [Air Pollutants results in increased abundance of [Ozone co-treated with Soot]] which results in decreased expression of ST8SIA2 mRNA (PMID 34911549)
- [Air Pollutants results in increased abundance of [Ozone co-treated with Soot]] which results in decreased expression of ST8SIA4 mRNA (PMID 34911549)
- [Air Pollutants results in increased abundance of [Ozone co-treated with Soot]] which results in increased expression of ST8SIA6 mRNA (PMID 34911549)
- [Air Pollutants results in increased abundance of Ozone] which results in increased expression of STAM mRNA (PMID 34911549)
- [Air Pollutants results in increased abundance of [Ozone co-treated with Soot]] which results in decreased expression of STAR mRNA (PMID 34911549)
- [Air Pollutants results in increased abundance of Ozone] which results in decreased expression of STAR mRNA (PMID 34911549)
- [Air Pollutants results in increased abundance of [Ozone co-treated with Soot]] which results in decreased expression of STARD13 mRNA (PMID 34911549)
- [Air Pollutants results in increased abundance of [Ozone co-treated with Soot]] which results in decreased expression of STARD8 mRNA (PMID 34911549)
- [Air Pollutants results in increased abundance of Ozone] which results in decreased expression of STARD8 mRNA (PMID 34911549)
- [Air Pollutants results in increased abundance of [Ozone co-treated with Soot]] which results in decreased expression of STARD9 mRNA (PMID 34911549)
- [Air Pollutants results in increased abundance of Ozone] which results in decreased expression of STARD9 mRNA (PMID 34911549)
- [Air Pollutants results in increased abundance of [Ozone co-treated with Soot]] which results in decreased expression of STAT1 mRNA (PMID 34911549)
- Ozone results in increased expression of and results in increased activity of STAT1 protein (PMID 12162464)
- [Ovalbumin co-treated with Ozone] results in increased expression of and results in increased phosphorylation of STAT3 protein (PMID 34760922)
- [Air Pollutants results in increased abundance of [Ozone co-treated with Soot]] which results in decreased expression of STAT4 mRNA (PMID 34911549)
- [Air Pollutants results in increased abundance of Ozone] which results in decreased expression of STAT4 mRNA (PMID 34911549)
- [Air Pollutants results in increased abundance of [Ozone co-treated with Soot]] which results in decreased expression of STAT5B mRNA (PMID 34911549)
- [Air Pollutants results in increased abundance of [Ozone co-treated with Soot]] which results in decreased expression of STC1 mRNA (PMID 34911549)
- [Air Pollutants results in increased abundance of Ozone] which results in decreased expression of STC1 mRNA (PMID 34911549)
- [Air Pollutants results in increased abundance of [Ozone co-treated with Soot]] which results in increased expression of STEAP1 mRNA (PMID 34911549)
- [Air Pollutants results in increased abundance of Ozone] which results in increased expression of STEAP1 mRNA (PMID 34911549)
- [Air Pollutants results in increased abundance of [Ozone co-treated with Soot]] which results in increased expression of STEAP2 mRNA (PMID 34911549)
- [Air Pollutants results in increased abundance of Ozone] which results in increased expression of STEAP2 mRNA (PMID 34911549)
- [Air Pollutants results in increased abundance of [Ozone co-treated with Soot]] which results in decreased expression of STEAP3 mRNA (PMID 34911549)
- [Air Pollutants results in increased abundance of Ozone] which results in decreased expression of STEAP3 mRNA (PMID 34911549)
- [Air Pollutants results in increased abundance of [Ozone co-treated with Soot]] which results in increased expression of STFA2L1 mRNA (PMID 34911549)
- [Air Pollutants results in increased abundance of [Ozone co-treated with Soot]] which results in increased expression of STIL mRNA (PMID 34911549)
- [Air Pollutants results in increased abundance of Ozone] which results in increased expression of STIL mRNA (PMID 34911549)
- [Air Pollutants results in increased abundance of [Ozone co-treated with Soot]] which results in decreased expression of STIMATE mRNA (PMID 34911549)
- [Air Pollutants results in increased abundance of [Ozone co-treated with Soot]] which results in decreased expression of STK10 mRNA (PMID 34911549)
- [Air Pollutants results in increased abundance of [Ozone co-treated with Soot]] which results in decreased expression of STK17B mRNA (PMID 34911549)
- [Air Pollutants results in increased abundance of [Ozone co-treated with Soot]] which results in increased expression of STMN1 mRNA (PMID 34911549)
- [Air Pollutants results in increased abundance of Ozone] which results in increased expression of STMN1 mRNA (PMID 34911549)
- [Air Pollutants results in increased abundance of [Ozone co-treated with Soot]] which results in decreased expression of STMN2 mRNA (PMID 34911549)
- [Air Pollutants results in increased abundance of Ozone] which results in decreased expression of STMN2 mRNA (PMID 34911549)
- [Air Pollutants results in increased abundance of Ozone] which results in decreased expression of STMND1 mRNA (PMID 34911549)
- [Air Pollutants results in increased abundance of [Ozone co-treated with Soot]] which results in increased expression of STN1 mRNA (PMID 34911549)
- [Air Pollutants results in increased abundance of [Ozone co-treated with Soot]] which results in decreased expression of STON1 mRNA (PMID 34911549)
- [Air Pollutants results in increased abundance of [Ozone co-treated with Soot]] which results in increased expression of STPG1 mRNA (PMID 34911549)
- [Air Pollutants results in increased abundance of [Ozone co-treated with Soot]] which results in increased expression of STRBP mRNA (PMID 34911549)
- [Air Pollutants results in increased abundance of Ozone] which results in increased expression of STRBP mRNA (PMID 34911549)
- [Air Pollutants results in increased abundance of [Ozone co-treated with Soot]] which results in decreased expression of STX1A mRNA (PMID 34911549)
- [Air Pollutants results in increased abundance of [Ozone co-treated with Soot]] which results in decreased expression of STX5A mRNA (PMID 34911549)
- [Air Pollutants results in increased abundance of [Ozone co-treated with Soot]] which results in decreased expression of STXBP1 mRNA (PMID 34911549)
- [Air Pollutants results in increased abundance of Ozone] which results in decreased expression of STXBP5 mRNA (PMID 27106289)
- [Air Pollutants results in increased abundance of [Ozone co-treated with Soot]] which results in increased expression of STYXL1 mRNA (PMID 34911549)
- [Air Pollutants results in increased abundance of [Ozone co-treated with Soot]] which results in decreased expression of SUFU mRNA (PMID 34911549)
- [Air Pollutants results in increased abundance of [Ozone co-treated with Soot]] which affects the expression of SULT1A1 mRNA (PMID 34911549)
- [Air Pollutants results in increased abundance of Ozone] which affects the expression of SULT1A1 mRNA (PMID 34911549)
- [Air Pollutants results in increased abundance of Ozone] which results in decreased expression of SULT1A1 mRNA (PMID 27106289)
- [Air Pollutants results in increased abundance of Ozone] which results in decreased expression of SULT1C2 mRNA (PMID 27106289)
- [Air Pollutants results in increased abundance of Ozone] which results in increased expression of SULT2A3 mRNA (PMID 27106289)
- [Air Pollutants results in increased abundance of Ozone] which results in decreased expression of SULT2A4 mRNA (PMID 27106289)
- [Air Pollutants results in increased abundance of [Ozone co-treated with Soot]] which results in decreased expression of SULT5A1 mRNA (PMID 34911549)
- [Air Pollutants results in increased abundance of [Ozone co-treated with Soot]] which results in increased expression of SUV39H1 mRNA (PMID 34911549)
- [Air Pollutants results in increased abundance of [Ozone co-treated with Soot]] which results in increased expression of SUV39H2 mRNA (PMID 34911549)
- [Air Pollutants results in increased abundance of Ozone] which results in increased expression of SUV39H2 mRNA (PMID 34911549)
- [Air Pollutants results in increased abundance of [Ozone co-treated with Soot]] which results in decreased expression of SVEP1 mRNA (PMID 34911549)
- [Air Pollutants results in increased abundance of Ozone] which results in decreased expression of SVOP mRNA (PMID 27106289)
- [Air Pollutants results in increased abundance of [Ozone co-treated with Soot]] which results in decreased expression of SWAP70 mRNA (PMID 34911549)
- [Air Pollutants results in increased abundance of Ozone] which results in decreased expression of SWAP70 mRNA (PMID 27106289)
- [Air Pollutants results in increased abundance of [Ozone co-treated with Soot]] which results in increased expression of SWI5 mRNA (PMID 34911549)
